EC 4.2.1.171: cis-L-3-hydroxyproline dehydratase (BRENDA)
Reaction: cis-3-hydroxy-L-proline = 1-pyrroline-2-carboxylate + H2O
Class: Lyases > Carbon-oxygen lyases > Hydro-lyases
Synonyms: c3LHypD, cis-L-3-hydroxyproline hydro-lyase, SIAM614_28497

Zhang, X.; Kumar, R.; Vetting, M.; Zhao, S.; Jacobson, M.; Almo, S.; Gerlt, J. A unique cis-3-hydroxy-L-proline dehydratase in the enolase superfamily (2015), J. Am. Chem. Soc., 137, 1388-1391.
Organisms: Roseibium aggregatum
Protein: SIAM614_28497 (A0NXQ8)
Substrates and products: cis-3-hydroxy-L-proline -> 1-pyrroline-2-carboxylate + H2O; the enzyme catalyzes the competing 2-epimerization to trans-3-hydroxy-D-proline (1,1-proton transfer) and dehydration to 1-pyrroline-2-carboxylate (beta-elimination), with eventual total dehydration. The reactions are initiated by abstraction of the alpha-proton of the substrate. The rate of epimerization is about 1.5fold greater than that of dehydration at substrate concentrations both below and above the value of the KM. No substrates: L-proline and stereoisomers of 3-hydroxyproline, 4-hydroxyproline and their mono- and di-N-methylated derivatives
KM: 8.1 mM for cis-3-hydroxy-L-proline (pH 8.0, temperature not specified in the publication)
kcat: 23 s-1 for cis-3-hydroxy-L-proline (pH 8.0, temperature not specified in the publication)
kcat/KM: 2.8 mM-1 s-1 for cis-3-hydroxy-L-proline (pH 8.0, temperature not specified in the publication)
Variants: K165A (mutation in general acid/base residue, complete loss of activity); K265A (mutation in general acid/base residue, complete loss of activity)
Crystal structure: in complex with Mg2+, to 2.2 A resolution
Names used: SIAM614_28497